Npr2 mouse PMID:33245046
GO-CAM causal activity model. Organism: Mus musculus.
Gene products: Nppa, Nppb

Activities:
1. activity of Nppb [direct assay: PMID 33245046]
   occurs in: endothelial cell [PMID 33245046]
   part of: homeostasis of number of cells [PMID 33245046]
2. activity of Nppb [direct assay: PMID 33245046]
   part of: coronary vasculature development [PMID 33245046]
3. activity of Nppb [direct assay: PMID 33245046]
   part of: response to oxygen levels [PMID 33245046]
4. activity of Nppb [direct assay: PMID 33245046]
   part of: response to nutrient levels [PMID 33245046]
5. activity of Nppb [direct assay: PMID 33245046]
   part of: endothelial cell proliferation [PMID 33245046]
6. activity of Nppb [direct assay: PMID 33245046]
   part of: MAPK cascade [PMID 33245046]
7. protein binding, enabled by Nppb [physical interaction: PMID 33245046]
8. protein binding, enabled by Nppa [physical interaction: PMID 33245046]